# KSHV FLICE inhibitory protein
KEGG ortholog K21662
Symbol: vFLIP, K13, ORF71

[Pathways]
  Kaposi sarcoma-associated herpesvirus infection (map05167)
  Viral carcinogenesis (map05203)

[Networks]
  Kaposi sarcoma-associated herpesvirus (KSHV) (nt06164)
  TNF signaling (cancer) (nt06223)
  Apoptosis (cancer) (nt06231)
  TNF signaling (nt06516)
  Apoptosis (nt06524)
  Autophagy (nt06532)
  KSHV vFLIP to crosstalk between extrinsic and intrinsic apoptotic pathways (N00166)
  KSHV vFLIP to NFKB signaling pathway (N00171)
  KSHV vFLIP to TNF-NFKB signaling pathway (N00174)
  KSHV vFLIP to autophagy-vesicle elongation (N00176)

[Functional classification]
  KEGG Orthology (KO) > Brite Hierarchies > Viral protein families > Viral proteins
  Viral proteins > dsDNA viruses > Kaposi's sarcoma-associated herpesvirus (Human herpesvirus 8)

[References]
  Punj V et al. A computational profiling of changes in gene expression and transcription factors induced by vFLIP K13 in primary effusion lymphoma. PLoS One 7:e37498 (2012) doi:10.1371/journal.pone.0037498
